Target: MYL1
Organism: Homo sapiens
Identifier: P05976
Protein name: Myosin light chain 1/3, skeletal muscle isoform

Regulation collected from pathway and interaction resources:
DAPK2 (Death-associated protein kinase 2) activates MYL1 [SPIKE; PMID 11313698]
MAPK3 (Mitogen-activated protein kinase 3) activates MYL1 [SIGNOR; PMID 16854453]
Signalling regulators without a cited paper, each activates MYL1: CDC42BPA, MYOD1, PAX3, PPP1R12A, ROCK1, ROCK2 [Wang]
Signalling regulators without a cited paper, each inhibits MYL1: RB1 [Wang]
AR (Androgen receptor) regulates transcription of MYL1 [HTRIdb; PMID 20610535]
Binding partners, no direction known: ACTA1 [HPRD, SPIKE; PMID 11707283, 16189514]; ACTA2 [HPRD, SPIKE; PMID 11707283, 16189514]

Intercellular roles and location: extracellular, intracellular